MNXR121000: marinolic acid--CoA ligase

Reaction: diphosphate + marinoloyl-CoA C + AMP = marinolate C + ATP + CoA
Mass and charge balanced.
EC numbers: 6.2.1.60 (marinolic acid--CoA ligase)

The same reaction in each source database:
- MetaCyc RXN-17562: ATP + coenzyme A + marinolic acid C => marinoloyl-CoA C + AMP + diphosphate
- Rhea 59148: marinolate C + ATP + CoA = marinoloyl-CoA C + AMP + diphosphate
- ModelSEED rxn48268: ATP + CoA + marinolic acid C = PPi + AMP + H+ + marinoloyl-CoA C
